Tetrahydrofolate interconversion in Burkholderia ambifaria (strain MC40-6)

Class: One-carbon metabolism

Member: Bifunctional protein FolD, gene folD (BamMC406_2050), UniProt B1YT42, EC 1.5.1.5, 3.5.4.9
  (6R)-5,10-methylene-5,6,7,8-tetrahydrofolate + NADP(+) = (6R)-5,10-methenyltetrahydrofolate + NADPH [RHEA:22812]
  (6R)-5,10-methenyltetrahydrofolate + H2O = (6R)-10-formyltetrahydrofolate + H(+) [RHEA:23700]
  Function: Catalyzes the oxidation of 5,10-methylenetetrahydrofolate to 5,10-methenyltetrahydrofolate and then the hydrolysis of 5,10-methenyltetrahydrofolate to 10-formyltetrahydrofolate.
  Evidence for the pathway: by sequence model
